SynGO synapse annotation of Grin2b
GO-CAM causal activity model. Organism: Rattus norvegicus.
Rationale: Fig.2: Electrophysiological Tag of NMDA-R Allows Monitoring of Functional Insertion of Recombinant Receptor into Synapses.. Experimental description: - Species of the over-expressed protein is not stated in the paper. Authors were contacted ([e-mail address], [e-mail address], dd 24/11/2017). Authors answered: "HI, Yes, in both papers (Barria & Malinow, Neuron 2002 and 2005) the receptors are from rat. The original clones were obtained from Nakanishi's lab or Mishina's lab via Yasunori Hayashi. At some point I fully sequenced them and they are a match with the rat sequence deposited in NCBI Cheers Andres"
Gene products: Grin2b

Annotated activities:
1. transmitter-gated monoatomic ion channel activity involved in regulation of postsynaptic membrane potential, enabled by Grin2b [PMID 12160751]
   occurs in: glutamatergic synapse (part of hippocampal formation) [PMID 12160751]